MNXR103357: ATP pyridoxal 5'-phosphotransferase

Reaction: H(+) (MNXM1) + pyridoxamine 5'-phosphate (MNXM366) + ADP (MNXM40333) = ATP (MNXM3) + pyridoxamine (MNXM548)
Mass and charge balanced.
EC numbers: 2.7.1.35 (pyridoxal kinase)

The same reaction in each source database:
- BiGG ATPX5P (ATP pyridoxal 5'-phosphotransferase): ADP C10H12N5O10P2 + Pyridoxamine 5'-phosphate = ATP C10H12N5O13P3 + Pyridoxamine
- BiGG PYDAMK (Pyridoxamine kinase): ADP C10H12N5O10P2 + H+ + Pyridoxamine 5'-phosphate = ATP C10H12N5O13P3 + Pyridoxamine
- KEGG R02493 (ATP:pyridoxal 5'-phosphotransferase): ATP + Pyridoxamine <=> ADP + Pyridoxamine phosphate
- MetaCyc PYRAMKIN-RXN: ATP + pyridoxamine => H+ + ADP + pyridoxamine 5'-phosphate
- Rhea 25104: pyridoxamine + ATP = pyridoxamine 5'-phosphate + ADP + H(+)
- ModelSEED rxn01807 (ATP:pyridoxal 5'-phosphotransferase; R02493; pyridoxamine kinase): ATP + PM = ADP + H+ + Pyridoxamine phosphate
- ModelSEED rxn38694 (2.7.1.35 (plastidal); ATP:pyridoxal 5'-phosphotransferase; RXNBWI-14.d; pyridoxamine kinase): ATP + PM = ADP + H+ + Pyridoxamine phosphate
- VMH PYDAMK: ATP + Pyridoxamine => h + ADP + Pyridoxamine 5-phosphate
